EC 1.14.13.224: violacein synthase

Reaction catalysed:
- protoviolaceinate + NADH + O2 + H(+) = violaceinate + NAD(+) + H2O
- protoviolaceinate + NADPH + O2 + H(+) = violaceinate + NADP(+) + H2O
- protodeoxyviolaceinate + NADPH + O2 + H(+) = deoxyviolaceinate + NADP(+) + H2O
- protodeoxyviolaceinate + NADH + O2 + H(+) = deoxyviolaceinate + NAD(+) + H2O
Other names: proviolaceinate monooxygenase
Comments:
- The enzyme, characterized from the bacterium Chromobacterium violaceum, participates in the biosynthesis of the violet pigment violacein.
- The immediate products, violaceinate and deoxyviolaceinate, undergo non-enzymic autooxidation into violacein and deoxyviolacein, respectively.
Class: Oxidoreductases (EC 1.-.-.-) > Acting on paired donors, with incorporation or reduction of molecular oxygen. The oxygen incorporated need not be derived from O2 (EC 1.14.-.-) > With NADH or NADPH as one donor, and incorporation of one atom of oxygen (EC 1.14.13.-)
Rhea reactions: protodeoxyviolaceinate + NADPH + O2 + H(+) = deoxyviolaceinate + NADP(+) + H2O (RHEA:49116); protoviolaceinate + NADPH + O2 + H(+) = violaceinate + NADP(+) + H2O (RHEA:49120); protoviolaceinate + NADH + O2 + H(+) = violaceinate + NAD(+) + H2O (RHEA:49652); protodeoxyviolaceinate + NADH + O2 + H(+) = deoxyviolaceinate + NAD(+) + H2O (RHEA:49668); protoviolaceinate + NADH + 2 O2 + 2 H(+) = violacein + CO2 + NAD(+) + 2 H2O (RHEA:49720); protoviolaceinate + NADPH + 2 O2 + 2 H(+) = violacein + CO2 + NADP(+) + 2 H2O (RHEA:49728); violaceinate + O2 + H(+) = violacein + CO2 + H2O (RHEA:49732); protodeoxyviolaceinate + NADH + 2 O2 + 2 H(+) = deoxyviolacein + CO2 + NAD(+) + 2 H2O (RHEA:49736); protodeoxyviolaceinate + NADPH + 2 O2 + 2 H(+) = deoxyviolacein + CO2 + NADP(+) + 2 H2O (RHEA:49740); deoxyviolaceinate + O2 + H(+) = deoxyviolacein + CO2 + H2O (RHEA:49744)
Cofactors recorded on its proteins: FAD (1)
Pathways recorded on its proteins:
- Pigment biosynthesis; violacein biosynthesis (1)

Swiss-Prot proteins (1 in 1 organisms):
- Chromobacterium violaceum (strain ATCC 12472 / DSM 30191 / JCM 1249 / CCUG 213 / NBRC 12614 / NCIMB 9131 / NCTC 9757 / MK): vioC (Q9S3U9)
